Organism: Gallus gallus
Source: iPTMnet
Note: the organism is that of the substrates

Substrates (phosphorylation sites) (1):
- MYLK (myosin light chain kinase): S1762 (UniProt); PMID 12176732

Enzyme: PKG
